Regulator: QOCYWLABLBUJOR-UHFFFAOYSA-N
Type: chemical
Organism: Homo sapiens
Identifier: CID:53299324

Targets:
- QOCYWLABLBUJOR-UHFFFAOYSA-N (chemical) down-regulates the activity of SLC6A3 by chemical inhibition. PMID 18487050